Reaction class: C1b-C2x:*-*:C2b+C8y-C2x+C8y; C2c-C1z:*-O2x:C1a+C1a+C2b-C1a+C1a+C2x; O1a-O2x:*-C1z:C8y-C8y
KEGG reaction class RC01884 (atom-type changes at the reaction centre, the different atoms and the matched atoms)

[Substrate-product pairs]
  (-)-Glyceollin II / Glyceocarpin
  (-)-Glyceollin I / 4-Glyceollidin

[Reactions]
  Glyceocarpin + [Reduced NADPH---hemoprotein reductase] + Oxygen <=> (-)-Glyceollin II + [Oxidized NADPH---hemoprotein reductase] + 2 H2O (R07195)
  4-Glyceollidin + [Reduced NADPH---hemoprotein reductase] + Oxygen <=> (-)-Glyceollin I + [Oxidized NADPH---hemoprotein reductase] + 2 H2O (R07197)
